S-(4-hydroxy-3-methylbutan-2-yl)-L-cysteine = 2-methyl-3-sulfanylbutan-1-ol + 2-aminoprop-2-enoate
Rhea reaction RHEA:64772

Participants:
- S-(4-hydroxy-3-methylbutan-2-yl)-L-cysteine [S-(4-hydroxy-3-methylbutan-2-yl)-L-cysteine zwitterion]: CHEBI:156146; formula C8H17NO3S, charge 0; SMILES CC(CO)C(C)SC[C@H]([NH3+])C(=O)[O-]
- 2-methyl-3-sulfanylbutan-1-ol: CHEBI:156147; formula C5H12OS, charge 0; SMILES CC(S)C(C)CO
- 2-aminoprop-2-enoate [2-ammonioprop-2-enoate]: CHEBI:76565; formula C3H5NO2, charge 0; SMILES C=C([NH3+])C(=O)[O-]
Reaction SMILES (left to right): CC(CO)C(C)SC[C@H]([NH3+])C(=O)[O-]>>CC(S)C(C)CO.C=C([NH3+])C(=O)[O-]
Status: approved, chemically balanced.
Cross-references: MetaCyc RXN-19551
Comment: RHEA:64772 part of RHEA:64748
Specific form of: an S-substituted L-cysteine = a thiol + 2-aminoprop-2-enoate (RHEA:43024)

Literature: PMID:17191898
